MNXR137062: Glutathione transport via proton symport

Reaction: PMF (MNXM01) [side 1] + glutathione (MNXM490899) [side 1] = PMF (MNXM01) [side 2] + glutathione (MNXM490899) [side 2]
Mass and charge balanced. Transport between compartments.
Compounds:
- PMF (MNXM01; mnx:PMF), H, charge 1, SMILES [H+]
- glutathione (MNXM490899; chebi:57925), C10H16N3O6S, charge -1, SMILES [NH3+][C@@H](CCC(=O)N[C@@H](CS)C(=O)NCC(=O)[O-])C(=O)[O-]

The same reaction in each source database:
- ModelSEED rxn12539 (Glutathione transport via proton symport): GSH [outside] + H+ [outside] = GSH [inside] + H+ [inside]
